EC 2.1.1.62: mRNA (2'-O-methyladenosine-N6-)-methyltransferase (BRENDA)
Synonyms: cap-dependent 2'-O-methyltransferase, messenger ribonucleate 2'-O-methyladenosine NG-methyltransferase, mRNA cap (nucleoside-2'O)-methyltransferase, NS5MTaseDV, VP39

Protein:
- Staphylococcus aureus, Dengue virus [Shivakumar 1981, Luzhkov 2007]
- human, HeLa S3 cells; Homo sapiens [Keith 1978]
- vaccinia virus; Variola sp. [Shi 1996]

Natural substrates and products:
- S-adenosyl-L-methionine + m7G(5')pppAm-mRNA -> S-adenosyl-L-homocysteine + m7G(5')pppm6Am-mRNA (involved in post-transcriptional modification of 5'-end of messenger-RNA; product: mRNA containing an N6,2'-O-dimethyladenosine cap); Homo sapiens [Keith 1978]

Substrates and products:
- no substrates are the oligonucleotides m7G(5')pppAm, m7G(5')pppA, m7G(5')pppAmpN, no methyl group acceptors are brome mosaic virus RNA, E. coli tRNA and rRNA and yeast tRNA; Homo sapiens [Keith 1978]
- S-adenosyl-L-methionine + 7MeGpppAC5 -> S-adenosyl-L-homocysteine + 7MeGpppA2'OMeC5 (RNA substrate is used); Dengue virus [Luzhkov 2007]
- S-adenosyl-L-methionine + G(5')pppAm-mRNA -> S-adenosyl-L-homocysteine + G(5')pppm6Am-mRNA (poor substrate); Homo sapiens [Keith 1978]
- S-adenosyl-L-methionine + m7G(5')pppA-mRNA -> S-adenosyl-L-homocysteine + m7G(5')pppm6A-mRNA; Homo sapiens [Keith 1978]
- S-adenosyl-L-methionine + m7G(5')pppAm-mRNA -> S-adenosyl-L-homocysteine + m7G(5')pppm6Am-mRNA (also acts as poly(A) polymerase progressivity factor); Variola sp. [Shi 1996]
- S-adenosyl-L-methionine + m7G(5')pppAm-mRNA -> S-adenosyl-L-homocysteine + m7G(5')pppm6Am-mRNA (methyl group acceptor is methylated or unmethylated vaccinia virus RNA; product: mRNA containing an N6,2'-O-dimethyladenosine cap); Homo sapiens [Keith 1978]
- S-adenosyl-L-methionine + pppA-mRNA -> S-adenosyl-L-homocysteine + pppm6A-mRNA; Homo sapiens [Keith 1978]

Cofactors:
- AdoMet; Dengue virus [Luzhkov 2007]

Activators (+):
- erythromycin (enzyme synthesis induced by); Staphylococcus aureus [Shivakumar 1981]

Inhibitors (-):
- N-[[3-(4-methylphenyl)adamant-1-yl]carbamoyl]-L-phenylalanine (0.1 mM, 75% inhibition. It is suggested that the inhibitor competes with the cofactor AdoMet and presumably also the capped RNA substrate); Dengue virus [Luzhkov 2007]

IC50:
- 0.0605 mM for N-[[3-(4-methylphenyl)adamant-1-yl]carbamoyl]-L-phenylalanine; Dengue virus [Luzhkov 2007]

Specific activity:
- 0.000418 µmol/min/mg; Homo sapiens [Keith 1978]

Localisation:
- cytoplasm; Homo sapiens [Keith 1978]

Subunits:
- monomer (1 * 65000, SDS-PAGE); Homo sapiens [Keith 1978]

Molecular weight:
- 29000 Da (PAGE); Staphylococcus aureus [Shivakumar 1981]
- 65000 Da (sucrose density gradient); Homo sapiens [Keith 1978]

Storage:
- -70°C, 0.21 M (NH4)2SO4, stable for longer than 5 months; Homo sapiens [Keith 1978]
- 0°C, 0.21 M (NH4)2SO4, stable for 4-5 months; Homo sapiens [Keith 1978]

Cloning:
- ermC gene of pE194 specifies resistance to macrolide-lincosamide-streptogramin B antibiotics; Staphylococcus aureus [Shivakumar 1981]

Purification:
- partially; Homo sapiens [Keith 1978]

Names used:
- cap-dependent 2'-O-methyltransferase; Variola sp. [Shi 1996]
- mRNA cap (nucleoside-2'O)-methyltransferase; Dengue virus [Luzhkov 2007]
- NS5MTaseDV; Dengue virus [Luzhkov 2007]
- VP39; Variola sp. [Shi 1996]

References:
[Keith 1978] Keith, J.M.; Ensinger, M.J.; Moss, B. HeLa cell RNA (2-O-methyladenosine-N6-)-methyltransferase specific for the capped 5-end of messenger RNA (1978), J. Biol. Chem., 253, 5033-5041.
[Shivakumar 1981] Shivakumar, A.G.; Dubnau, D. Characterization of a plasmid-specified ribosome methylase associated with macrolide resistance (1981), Nucleic Acids Res., 9, 2549-2562.
[Shi 1996] Shi, X.; Yao, P.; Jose, T.; Gershon, P.D. Methyltransferase-specific domains within VP39, a bifunctional protein that participates in the modification of both mRNA ends (1996), RNA, 2, 88-101.
[Luzhkov 2007] Luzhkov, V.B.; Selisko, B.; Nordqvist, A.; Peyrane, F.; Decroly, E.; Alvarez, K.; Karlen, A.; Canard, B.; Qvist, J. Virtual screening and bioassay study of novel inhibitors for dengue virus mRNA cap (nucleoside-2O)-methyltransferase (2007), Bioorg. Med. Chem., 15, 7795-7802.